Cystic fibrosis transmembrane conductance regulator in reproductive health and disease
The cystic fibrosis transmembrane conductance regulator in reproductive health and disease. Hsiao Chang Chan, et al. J Physiol. 2009 May 15;587(Pt 10):2187-2195. PMC2697292, F2

HCO3− entry is mediated by SLC26A3 with an exchange of 2Cl−/HCO3−. CFTR, apart from its reported role in conducting HCO3− directly, may act as a Cl− channel to provide a recycling pathway for Cl−, which is required for the operation of SLC26A3. The HCO3−-dependent events, including activation of soluble adenylate cyclase (sAC), leading to sperm capacitation are also shown. CNG: cyclic nucleotide-gated channels.
